MNXR153243: R07774

Reaction: S-adenosyl-L-homocysteine (MNXM1102167) + Co-precorrin-7 (MNXM47444) = S-adenosyl-L-methionine (MNXM1363767) + Co-precorrin-6B (MNXM733197)
Not balanced or not checked.
Compounds:
- S-adenosyl-L-homocysteine (MNXM1102167; chebi:57856), C14H20N6O5S, charge 0, SMILES NC1=NC=NC2=C1N=CN2[C@@H]1O[C@H](CSCC[C@H]([NH3+])C(=O)[O-])[C@@H](O)[C@H]1O
- Co-precorrin-7 (MNXM47444; chebi:70791), C44H50CoN4O14, charge -6, SMILES CC1=C(CCC(=O)[O-])C2=[N+]3[C@@]1(C)CC1=C(CCC(=O)[O-])[C@](C)(CC(=O)[O-])C4=[N+]1[Co-2]31N3C(=C4)[C@@H](CCC(=O)[O-])[C@](C)(CC(=O)[O-])[C@]3(C)[C@H]3[C@H](CC(=O)[O-])[C@@](C)(CCC(=O)[O-])C(=[N+]31)C2C
- S-adenosyl-L-methionine (MNXM1363767; chebi:59789), C15H23N6O5S, charge 1, SMILES C[S+](CC[C@H]([NH3+])C(=O)[O-])C[C@H]1O[C@@H](N2C=NC3=C2N=CN=C3N)[C@H](O)[C@@H]1O
- Co-precorrin-6B (MNXM733197; chebi:72780), C44H47CoN4O16, charge -7, SMILES C[C@]1(CC(=O)[O-])C(CCC(=O)[O-])=C2C[C@@]3(C)C(CC(=O)[O-])=C(CCC(=O)[O-])C4=[N+]3[Co-2]35N6C(=CC1=[N+]23)[C@@H](CCC(=O)[O-])[C@](C)(CC(=O)[O-])[C@]6(C)[C@H]1[C@H](CC(=O)[O-])[C@@](C)(CCC(=O)[O-])C(=[N+]15)C4
EC numbers: 2.1.1.-; 2.1.1.132 (precorrin-6B C(5,15)-methyltransferase (decarboxylating))

The same reaction in each source database:
- ModelSEED rxn07588 (R07774; cobalt-precorrin-6B methylase; cobalt-precorrin-6Y C(5)-methyltransferase): S-Adenosyl-L-methionine + Cobalt-precorrin 6B = S-Adenosyl-homocysteine + H+ + Cobalt-precorrin 7
